HERC2 (hect domain and RLD 2)
Signalling relations curated in SPIKE. Organism: Homo sapiens.

Upstream: ATM activates (+) HERC2 by phosphorylation [Bekker-Jensen 2010, PMID 20023648]
Upstream: PRKDC activates (+) HERC2 by phosphorylation [Bekker-Jensen 2010, PMID 20023648]
Upstream: ATR activates (+) HERC2 by phosphorylation [Bekker-Jensen 2010, PMID 20023648]
Downstream: HERC2 activates (+) RNF168 by physical interaction [Bekker-Jensen 2010, PMID 20023648]
Downstream: HERC2 activates (+) Ubc13-Rnf8 by physical interaction, acting on RNF8 [Bekker-Jensen 2010, PMID 20023648]
Downstream: HERC2 inhibits (-) XPA by ubiquitination [Kang 2010, PMID 20304803]
Interacts with: CDC42 (Y2H) [PMID 20936779]; DISC1 (Y2H) [PMID 17145710]; DBNL (IP) [PMID 17353931]; MPDU1 (IP) [PMID 17353931]; RNF8 (IP) [PMID 20023648]; RNF168 (IP) [PMID 20023648]